Organism: Homo sapiens

## Subunits
mRNA-decapping enzyme 1A (DCP1A, UniProt Q9NPI6), EC 3.-.-.-. Necessary for the degradation of mRNAs, both in normal mRNA turnover and in nonsense-mediated mRNA decay. Removes the 7-methyl guanine cap structure from mRNA molecules, yielding a 5'-phosphorylated mRNA fragment and 7m-GDP. Contributes to the transactivation of target genes after stimulation by TGFB1.
m7GpppN-mRNA hydrolase (DCP2, UniProt Q8IU60), EC 3.6.1.62. Necessary for the degradation of mRNAs, both in normal mRNA turnover and in nonsense-mediated mRNA decay. Plays a role in replication-dependent histone mRNA degradation. Removes the 7-methyl guanine cap structure from mRNA molecules, yielding a 5'-phosphorylated mRNA fragment and 7m-GDP. Has higher activity towards mRNAs that lack a poly(A) tail. Has no activity towards a cap structure lacking a RNA moiety.

Enzyme or complex: DCP1A-DCP2 Decapping complex